role of egf receptor transactivation by gpcrs in cardiac hypertrophy
Signed pathway graph from BioCarta. Organism: Homo sapiens.

GTP activates or gives rise to (+) RHOA; HRAS; GDP
HRAS activates or gives rise to (+) RAF1; HRAS; GDP
RAF1 activates or gives rise to (+) MAP2K1
RHOA activates or gives rise to (+) RHOA; GDP
RHOA promotes (+) cell growth (process)
I-kappa-B-alpha/RELA/p50/ubiquitin promotes (+) protein ubiquitination (process); degradation (process)
PIP2 activates or gives rise to (+) IP3; DAG
IP3 activates or gives rise to (+) Ca2+
Ca2+ activates or gives rise to (+) PKC
RELA/p50 activates or gives rise to (+) RELA/p50
RELA/p50 promotes (+) degradation (process); cell growth (process)
Angiotensin II/Angiotensin R/Gq11/g-beta/g-gamma is a complex of Angiotensin R/Gq11/g-beta/g-gamma, AGT
Angiotensin II/Angiotensin R/Gq11/g-beta/g-gamma activates or gives rise to (+) PLCG1
Endothelin 1/Endothelin receptor is a complex of Endothelin receptor, EDN1
Endothelin 1/Endothelin receptor activates or gives rise to (+) PLCG1
PLCG1 activates or gives rise to (+) DAG
DAG activates or gives rise to (+) PKC
PKC activates or gives rise to (+) ADAM12
ADAM12 activates or gives rise to (+) EGF
EGF/EGF R is a complex of EGFR, EGF
EGF/EGF R activates or gives rise to (+) GDP; SHC/GRB2/SOS-1
SHC/GRB2/SOS-1 activates or gives rise to (+) GDP
ROS promotes (+) cell growth (process)
p50/RELA/I-kappa-B-alpha promotes (+) protein ubiquitination (process)
MAPK1 activates or gives rise to (+) JUN; RPS6KA1; MYC; FOS; MAPK1; MAPK3
MAP2K1 activates or gives rise to (+) MAPK3; MAP2K2
MAP2K2 activates or gives rise to (+) MAPK3; MAP2K2; MAP2K1
MAPK3 activates or gives rise to (+) MAPK1; MAPK3; JUN; RPS6KA1; MYC; FOS
FOS promotes (+) cell growth (process)
MYC promotes (+) cell growth (process)
RPS6KA1 activates or gives rise to (+) IKKs
IKKs promotes (+) protein ubiquitination (process)
JUN promotes (+) cell growth (process)

Genes (20): ADAM12, AGT, EDN1, EGF, EGFR, FOS, GRB2, HRAS, JUN, MAP2K1, MAP2K2, MAPK1, MAPK3, MYC, PLCG1, PRRT2, RAF1, RELA, RHOA, RPS6KA1